Organism: Homo sapiens

Receptors in cell-cell communication lists:
1. NR3C1 (Glucocorticoid receptor): listed by MetaLinksDB; metabolite binding; score 800; metabolite activation

Ligand: Paramethasone